# Norajmaline
KEGG compound C11810

Properties:
* Formula: C19H24N2O2
* Exact mass: 312.1838
* Mol weight: 312.41

Reactions:
* 17-O-Acetylnorajmaline + H2O <=> Norajmaline + Acetate (R05880, EC 3.1.1.80)
* Norajmaline + S-Adenosyl-L-methionine <=> Ajmaline + S-Adenosyl-L-homocysteine (R05881, EC 2.1.1.392, 2.1.1.-)

Pathways:
* Indole alkaloid biosynthesis (map00901)
* Metabolic pathways (map01100)
* Biosynthesis of secondary metabolites (map01110)

Modules:
* Ajmaline biosynthesis, geissoschizine => ajmaline (M00979)

Classification:
* Phytochemical compounds > Alkaloids > Alkaloids derived from tryptophan and anthranilic acid > Indole alkaloids

Cross-references:
* PubChem: 13974
* ChEBI: 7621
* KNApSAcK: C00024277
* J-GLOBAL: J1.781.738H
